Pathway: UMP biosynthesis via de novo pathway
Organism: Magnetococcus marinus (strain ATCC BAA-1437 / JCM 17883 / MC-1)

Class: Pyrimidine metabolism

Sub-pathway: (S)-dihydroorotate from bicarbonate
Step 2 of 3: Aspartate carbamoyltransferase catalytic subunit, gene pyrB (Mmc1_0103), UniProt A0L3T9, EC 2.1.3.2
  carbamoyl phosphate + L-aspartate = N-carbamoyl-L-aspartate + phosphate + H(+) [RHEA:20013]
  Function: Catalyzes the condensation of carbamoyl phosphate and aspartate to form carbamoyl aspartate and inorganic phosphate, the committed step in the de novo pyrimidine nucleotide biosynthesis pathway.
  Evidence for the pathway: by sequence model
